A biosynthetic gene cluster
Organism: Hypholoma sublateritium FD-334 SS-4 (NCBI taxon 945553)
Biosynthetic class: terpene
Locus: KN817616.1, positions 12156-61600. Evidence linking the locus to the compound: Heterologous expression
Annotation: completeness unknown, quality questionable.

Genes, in cluster order
- HYPSUDRAFT_71160 (KJA16696.1; 604 aa, - strand): hypothetical protein
- HYPSUDRAFT_47062 (KJA16697.1; 198 aa, - strand): hypothetical protein
- HYPSUDRAFT_147346 (KJA16698.1; 1335 aa, + strand): hypothetical protein
- HYPSUDRAFT_147315 (KJA16699.1; 597 aa, - strand): hypothetical protein
- HYPSUDRAFT_47067 (KJA16700.1; 158 aa, - strand): hypothetical protein
- HYPSUDRAFT_47068 (KJA16701.1; 387 aa, - strand): hypothetical protein. predicted role: biosynthetic; domains Terpene_synth_C
- HYPSUDRAFT_47071 (KJA16702.1; 498 aa, + strand): hypothetical protein. predicted role: biosynthetic, additional
- HYPSUDRAFT_58058 (KJA16703.1; 199 aa, - strand): hypothetical protein
- HYPSUDRAFT_192840 (KJA16704.1; 623 aa, + strand): hypothetical protein. predicted role: other
- HYPSUDRAFT_1059497 (KJA16705.1; 206 aa, - strand): hypothetical protein
- HYPSUDRAFT_47075 (KJA16706.1; 198 aa, - strand): hypothetical protein
- HYPSUDRAFT_47076 (KJA16707.1; 541 aa, - strand): hypothetical protein. predicted role: biosynthetic, additional; domains p450
- HYPSUDRAFT_47078 (KJA16708.1; 532 aa, + strand): hypothetical protein. predicted role: biosynthetic, additional; domains p450
- HYPSUDRAFT_47080 (KJA16709.1; 354 aa, + strand): hypothetical protein
- HYPSUDRAFT_91134 (KJA16710.1; 108 aa, - strand): hypothetical protein
- HYPSUDRAFT_1059892 (KJA16711.1; 260 aa, - strand): hypothetical protein
- HYPSUDRAFT_171124 (KJA16712.1; 261 aa, - strand): hypothetical protein. predicted role: biosynthetic, additional; domain order PKS_KR
- HYPSUDRAFT_47087 (KJA16713.1; 354 aa, - strand): hypothetical protein. predicted role: biosynthetic, additional; domain order PKS_ER
- HYPSUDRAFT_47089 (KJA16714.1; 286 aa, + strand): hypothetical protein. predicted role: biosynthetic, additional; domain order PKS_KR
- HYPSUDRAFT_47090 (KJA16715.1; 545 aa, - strand): hypothetical protein. predicted role: biosynthetic, additional; domains p450

References: PMID 31392585, doi:10.1007/s12033-019-00199-x

This cluster makes naematolin (MIBiG BGC0002246).

Compounds
- naematolin: SMILES C=C1C(=O)[C@H](OC(C)=O)/C=C(/C)[C@@H](O)[C@@H](O)[C@H]2[C@@H]1CC2(C)C; bioactivity: antibacterial; database ids npatlas:NPA032780